Candidate Homo sapiens genes, from OCR of the figure and alias matching: ESRRB, NANOG, TCF3, LIF, NCOA3, SOX2, SALL4
Candidate Mus musculus genes, from OCR of the figure and alias matching: Esrrb, Nanog, Tcf3, Lif, Kif4, Ncoa3, Sox2, Sall4

Caption: Role of Esrrb in ESC self-renewal and reprogramming. (A) Self-renewal of ESCs is maintained by parallel signalling pathways. The primary role of the Wnt/Gsk3 signalling axis is the activation of Esrrb, by abrogating the activity of its repressor, Tcf3. Gsk3i indicates small molecule inhibition of Gsk3. Esrrb is also a key target of Nanog, which itself is also regulated by the Wnt/Gsk3 pathway. Overexpression of Esrrb or Nanog can confer Lif-independent growth; however, Nanog's effect is dependent on the presence of Esrrb. Klf4 is an important target of the largely parallel acting Lif/Jak/Stat pathway. (B) Cross-regulation of targets by the pluripotency factors Esrrb (E), Oct4 (O), Sox2 (S), Nanog (N), and Tcf3 (T). Many pluripotency loci are bound by combinations of Nanog, Oct4, Sox2, Tcf3, with or without Esrrb. However, Esrrb also has a large number of targets that are not occupied by the other four transcription factors. (C) Esrrb and reprogramming. In wild-type cells (‘presence of Nanog'), Esrrb expression can replace the function of Klf4 in the context of the Oct4-Sox2 reprogramming factor combination. Ncoa3, a co-activator of Esrrb, is essential for reprogramming mediated by Oct4, Sox2, and Klf4. Esrrb is also part of a recently identified non-canonical reprogramming mixture. In the absence of endogenous Nanog, Esrrb overexpression allows the conversion of EpiSCs and pre-iPSCs (generated by Oct4-Sox2-cMyc-Klf4 expression) to the iPSC state, and reprogramming of NSCs by fusion with ESCs. (D) Esrrb interacts with the basal transcriptional machinery through Ncoa3. Esrrb, Oct4, and Sox2 often bind at enhancers of genes, where they are recruited through their respective DNA motifs. The interaction of Esrrb with Ncoa3 appears essential to engage the transcriptional machinery at the promoter.
Paper: Pluripotency re-centered around Esrrb. Bernadett Papp, et al. EMBO J. 2012 Nov 14;31(22):4255-4257. PMC3501223, F1
Pathway figure: Role of Esrrb in ESC self-renewal and reprogramming
